Organism: Salmonella paratyphi A (strain AKU_12601)

Sub-pathway: dUMP from dCTP (dUTP route)
Step 1 of 2: dCTP deaminase, gene dcd (SSPA0702), UniProt B5BF74, EC 3.5.4.13
  dCTP + H2O + H(+) = dUTP + NH4(+) [RHEA:22680]
  Evidence for the pathway: by sequence model
Step 2 of 2: Deoxyuridine 5'-triphosphate nucleotidohydrolase, gene dut (SSPA3346), UniProt B5BI14, EC 3.6.1.23
  dUTP + H2O = dUMP + diphosphate + H(+) [RHEA:10248]
  Cofactors: Mg(2+)
  Function: This enzyme is involved in nucleotide metabolism: it produces dUMP, the immediate precursor of thymidine nucleotides and it decreases the intracellular concentration of dUTP so that uracil cannot be incorporated into DNA.
  Evidence for the pathway: by sequence model

Pathway: dUMP biosynthesis (pyrimidine metabolism) in Salmonella paratyphi A (strain AKU_12601).
